BfiS Biofilm initiation Sensor (bfiS, PA4197)

Organism: Pseudomonas aeruginosa PAO1
Location: Cytoplasmic Membrane
General function: positive regulation of single-species biofilm formation on inanimate substrate, signal transduction, phosphorylation
Specific function: transferase activity, transferring phosphorus-containing groups, protein binding, signal transducer activity, phosphorelay sensor kinase activity